Compound: Malonyldaidzin
KEGG compound C16191

## Properties
Formula: C24H22O12
Exact mass: 502.1111
Mol weight: 502.42

## Reactions
Daidzin + Malonyl-CoA <=> Malonyldaidzin + CoA (R07721, EC 2.3.1.115)

## Pathways
Isoflavonoid biosynthesis (map00943)

## Classification
Lipids > PK  Polyketides > PK12 Flavonoids > PK1205 Isoflavonoids
Phytochemical compounds > Flavonoids > Isoflavonoids > Isoflavones
Glycosides > O-glycosides > Flavonoid glycosides > Isoflavones
Dietary phytochemicals [br08012.html] > Flavonoids

## Cross-references
PubChem: 47205499
ChEBI: 80371
KNApSAcK: C00019384
J-GLOBAL: J485.133A
